MNXR205446: reaction in the MetaNetX namespace

Reaction: heptadecanoyl-CoA (MNXM1104779) + (S)-carnitine (MNXM1105736) = CoA (MNXM727276) + O-heptadecanoylcarnitine (MNXM8707)
Mass and charge balanced.

The same reaction in each source database:
- VMH HMR_2812: Coenzyme A + heptadecanoyl carnitine => L-Carnitine + heptadecanoyl coa
- VMH HPDCACRNCPT1: L-Carnitine + heptadecanoyl coa => Coenzyme A + heptadecanoyl carnitine
- VMH HPDCACRNCPT2: Coenzyme A + heptadecanoyl carnitine => L-Carnitine + heptadecanoyl coa
